# acyl-CoA:acyl-CoA alkyltransferase
EC 2.3.3.20
Class: Transferases > Acyltransferases > Acyl groups converted into alkyl groups on transfer
Systematic name: acyl-CoA:acyl-CoA alkyltransferase [(2R)-2-alkyl-3-oxoalkanoate-forming]
Also called: oleA (gene name)

[Reaction]
* 2 an acyl-CoA + H2O = a (2R)-2-alkyl-3-oxoalkanoate + 2 CoA

[Reactions in KEGG]
* 2 Acyl-CoA + H2O <=> (R)-2-Alkyl-3-oxoalkanoate + 2 CoA (R11958)

[Substrates]
* acyl-CoA; H2O

[Products]
* (2R)-2-alkyl-3-oxoalkanoate; CoA

[Comment]
* The enzyme, found in certain bacterial species, catalyses a head-to-head non-decarboxylative Claisen condensation of two acyl-CoA molecules, resulting in formation of a 2-alkyl-3-oxoalkanoic acid. It is part of a pathway for the production of olefins.

[Orthologs]
* acyl-CoA:acyl-CoA alkyltransferase (oleA, K22317)

[History]
* EC 2.3.3.20 created 2018

[References]
* Sukovich DJ et al. Structure, function, and insights into the biosynthesis of a head-to-head hydrocarbon in Shewanella oneidensis strain MR-1. Appl Environ Microbiol 76:3842-9 (2010) PMID:20418444
* Frias JA et al. Purification and characterization of OleA from Xanthomonas campestris and demonstration of a non-decarboxylative Claisen condensation reaction. J Biol Chem 286:10930-8 (2011) PMID:21266575
* Goblirsch BR et al. Crystal structures of Xanthomonas campestris OleA reveal features that promote head-to-head condensation of two long-chain fatty acids. Biochemistry 51:4138-46 (2012) PMID:22524624
* Goblirsch BR et al. Substrate Trapping in Crystals of the Thiolase OleA Identifies Three Channels That Enable Long Chain Olefin Biosynthesis. J Biol Chem 291:26698-26706 (2016) PMID:27815501
